RHEA:19421: 2-hydroxypropyl-CoM lyase

Enzyme classification: EC 4.4.1.23, 2-hydroxypropyl-CoM lyase
Equation: (R)-2-hydroxypropyl-coenzyme M = (R)-1,2-epoxypropane + coenzyme M
Left side:
- (R)-2-hydroxypropyl-coenzyme M [(R)-2-hydroxypropyl-CoM(1−)]: CHEBI:58458; formula C5H11O4S2, charge -1; SMILES C[C@@H](O)CSCCS(=O)(=O)[O-]
Right side:
- (R)-1,2-epoxypropane: CHEBI:28985; formula C3H6O, charge 0; SMILES C[C@@H]1CO1
- coenzyme M [coenzyme M(1−)]: CHEBI:58319; formula C2H5O3S2, charge -1; SMILES O=S(=O)([O-])CCS
Reaction SMILES (left to right): C[C@@H](O)CSCCS(=O)(=O)[O-]>>[H][C@@]1(C)CO1.O=S(=O)([O-])CCS
Status: approved, chemically balanced.
Gene Ontology function: GO:0050555 2-hydroxypropyl-CoM lyase activity
Cross-references: MetaCyc 4.2.99.19-RXN; KEGG R05761

Enzymes curated in Swiss-Prot (1 proteins, 1 organisms):
- Xanthobacter versatilis: xecA1, 2-hydroxypropyl-CoM lyase (Q56837; physiological direction right-to-left; experimental; PMID:10411892, PMID:11939797)

Literature: PMID:10411892, PMID:12949106, PMID:11939797
